RHEA:77487: 4-methylpentan-2-one + hydrogen cyanide = (2S)-2-hydroxy-2,4-dimethylpentanenitrile

Left side:
- 4-methylpentan-2-one [Methyl isobutyl ketone]: CHEBI:82344; formula C6H12O, charge 0; SMILES CC(=O)CC(C)C
- hydrogen cyanide: CHEBI:18407; formula CHN, charge 0; SMILES C#N
Right side:
- (2S)-2-hydroxy-2,4-dimethylpentanenitrile: CHEBI:197348; formula C7H13NO, charge 0; SMILES CC(C)C[C@](C)(O)C#N
Reaction SMILES (left to right): CC(=O)CC(C)C.C#N>>CC(C)C[C@](C)(O)C#N
Status: approved, chemically balanced.
Gene Ontology function: GO:0052891 aliphatic (S)-hydroxynitrile lyase activity
Comment: Published in: Förster S., Roos J., Effenberger F., Wajant H. and Sprauer A. The first recombinant hydroxynitrile lyase and its application in the synthesis of (S)-cyanohydrins. Angew. Chem. Int. Ed. Engl. 35:437-439 (1996) DOI=10.1002/anie.199604371
Specific form of: a disubstituted aliphatic (S)-hydroxynitrile = a ketone + hydrogen cyanide (RHEA:56592)

Enzymes curated in Swiss-Prot (1 proteins, 1 organisms):
- Manihot esculenta (Cassava) (Jatropha manihot): HNL, (S)-hydroxynitrile lyase (P52705; experimental)
